cellular component unknown
Organism: Homo sapiens
Source: LOCATE, location

Members (5):
ADRA1B, GPR50, MTNR1A, PHEX, PLA2G5